A KEGG ortholog group

## Functional classification
* KEGG Orthology (KO) > Brite Hierarchies > Protein families: genetic information processing > Transcription factors
* Transcription factors > Eukaryotic type > Zinc finger > Cys6 metabolic regulators in fungi

The ortholog described above: C6 transcription factor GliZ
KEGG ortholog K21546
Symbol: GLIZ

## References
* Schrettl M et al. Self-protection against gliotoxin--a component of the gliotoxin biosynthetic cluster, GliT, completely protects Aspergillus fumigatus against exogenous gliotoxin. PLoS Pathog 6:e1000952 (2010) doi:10.1371/journal.ppat.1000952
